Organisms with evidence: Archaeoglobus fulgidus, Mycobacterium tuberculosis H37Rv, Zea mays, Dictyostelium discoideum, Homo sapiens, Saccharomyces cerevisiae
Source: MetaCyc
The source copy stores no step order; order and directions below are inferred from shared metabolites.

Reactions in order:
1. D-glucopyranose 6-phosphate => 1D-myo-inositol 3-monophosphate (EC 5.5.1.4)
   enzyme: inositol-1-phosphate synthase [Archaeoglobus fulgidus], encoded by AF1794 (O28480); activated by Zn2+ (allosteric), Mn2+ (allosteric)
   enzyme: inositol-1-phosphate synthase [Mycobacterium tuberculosis], encoded by ino1 (Rv0046c)
   enzyme: 1L-inositol 1-phosphate synthase, gene not recorded (protein MIPS subunit); inhibited by 2-deoxyglucose 6-phosphate (competitive), NADH (competitive)
   enzyme: myo-inositol-3-monophosphate synthase [Zea mays], encoded by MIPS (Q9FPK7)
   enzyme: inositol-3-phosphate synthase [Dictyostelium discoideum], encoded by ino1 (DDB_G0285505)
2. 1D-myo-inositol 3-monophosphate + a CDP-diacylglycerol => a 1-phosphatidyl-1D-myo-inositol 3-phosphate + CMP + H+ (EC 2.7.8.-)
   enzyme: phosphatidylinositol phosphate synthase [Mycobacterium tuberculosis], encoded by pgsA1 (Rv2612c); located in inner membrane (sensu Actinobacteria)
3. a 1-phosphatidyl-1D-myo-inositol 3-phosphate + H2O => a 1-phosphatidyl-1D-myo-inositol + phosphate (EC 3.1.3.64)
   enzyme: phosphatidylinositol-3-phosphate 3-phosphatase [Homo sapiens], encoded by MTMR3 (Q13615); activated by a 1-phosphatidyl-1D-myo-inositol 5-phosphate (allosteric)
   enzyme: phosphatidylinositol 3-phosphate 3-phosphatase [Homo sapiens], encoded by SACM1L (Q9NTJ5); located in endoplasmic reticulum membrane, Golgi membrane
   enzyme: phosphatidylinositol 3-phosphate 3-phosphatase [Saccharomyces cerevisiae], encoded by SAC1 (YKL212W); located in endoplasmic reticulum membrane, Golgi membrane
   enzyme: phosphatidylinositol-3-phosphate 3-phosphatase [Homo sapiens], encoded by MTMR14 (Q8NCE2), PTEN (P60484)
   enzyme: 1-phosphatidyl-1D-myo-inositol 3-phosphate phosphatase, gene not recorded

Genes (9): AF1794, ino1, MIPS, pgsA1, MTMR3, SACM1L, SAC1, MTMR14, PTEN

Pathway name: phosphatidylinositol biosynthesis I (bacteria)

Identifier: PWY-6580
Synonyms: L-1-phosphatidyl-inositol biosynthesis I (bacteria)
Pathway class: Phosphatidylinositol Biosynthesis
Expected taxonomic range: Bacteria
